Operon: yqxD to sigA operon
Species: Bacillus subtilis 168
Database: SubtiWiki

Genes in order:
1. yqxD (BSU_25230): unknown
2. dnaG (BSU_25210): DNA primase
3. sigA (BSU_25200): RNA polymerase major sigma factor SigA

Sigma factor: sigA, sigH
Repressed by: spo0A
